Reaction catalysed:
- a ubiquinone + pyruvate + H2O = a ubiquinol + acetate + CO2
Rhea reactions: a ubiquinone + pyruvate + H2O = a ubiquinol + acetate + CO2 (RHEA:27405)
Cofactors recorded on its proteins: FAD (1), Mg(2+) (1), thiamine diphosphate (1)

Swiss-Prot proteins (1 in 1 organisms):
- Escherichia coli (strain K12): poxB (P07003)

This is EC 1.2.5.1, pyruvate dehydrogenase (quinone).
Other names: pyruvate dehydrogenase; pyruvate dehydrogenase (cytochrome); pyruvate oxidase
Class: Oxidoreductases (EC 1.-.-.-) > Acting on the aldehyde or oxo group of donors (EC 1.2.-.-) > With a quinone or similar compound as acceptor (EC 1.2.5.-)
Comments:
- This bacterial enzyme is located on the inner surface of the cytoplasmic membrane and coupled to the respiratory chain via ubiquinone.
- Does not accept menaquinone.
- Activity is greatly enhanced by lipids.
- Requires thiamine diphosphate.
- The enzyme can also form acetoin.
